Text mining of the figure suggests these Homo sapiens genes: BCL2, ATF6, XBP1, UVRAG, AMBRA1, EIF2A, ATF4, ATG5, TRIB3, ATG7, ATG12, TSC1, TSC2, ULK1, ATG13

Caption: Proposed ER-related mechanisms in the induction of autophagy and UPR in β cells. The ER stress can induce autophagy through PERK, IRE1α, and the ATF6α signaling pathway. The ER stress pathway is caused by hyperglycemia and upon accumulation of misfolded and unfolded proteins in the ER lumen. Activation of IRE1α results in the generation of active sXBP1. The ATF6α is transported to the Golgi apparatus, where it is activated. sXBP1 and the activated ATF6α cause decreased protein burden in the ER. Activation of IRE1α also triggers the JNK signaling cascade, which in turn leads to disruption of the Bcl-2/Beclin-1 interaction through phosphorylation of Bcl-2 and, therefore, induces autophagy. The IRE1α branch of UPR activation of JNK causes phosphorylation of Bcl2, which results in the dissociation of Beclin-1 and, thus, autophagy induction. Another arm of UPR-activated PERK induces autophagy via expression of ATG12 and ATG16L via ATF4 transcription factor; similarly, CHOP activates TRIB3, which blocks the activity of AKT/mTOR pathway-induced autophagy. ATF6α branch of UPR can also induce autophagy by inhibiting phosphorylation at AKT and mTOR pathways.
Paper: β Cell and Autophagy: What Do We Know?. Hamid-Reza Mohammadi-Motlagh, et al. Biomolecules. 2023 Apr;13(4). PMC10136307, F4
Pathway figure: Proposed ER-related mechanisms in the induction of autophagy and UPR in B cells
